Assembly of nuclear dimers of PI3K regulatory subunits is regulated by the Cdc42-activated tyrosine kinase ACK
Assembly of nuclear dimers of PI3K regulatory subunits is regulated by the Cdc42-activated tyrosine kinase ACK. Natasha S. Clayton, et al. J Biol Chem. 2022 Jun;298(6):101916. PMC9127371, F10

ACK regulation of the PI3K signaling pathway. Cartoon summarizing the points of influence of ACK on components of the PI3-kinase signaling pathway. Phosphorylation sites are shown as green circles. ACK, Activated Cdc42-associated Kinase; Akt, Ak strain transforming protein; EGFR, EGF receptor; InsR, insulin receptor; p50, short isoform of the PI3K regulatory subunit; p85, long isoform of the PI3K regulatory subunit; p110, PI3k catalytic subunit; PIP2: phosphatidylinositol 4,5-bisphosphate, PIP3: phosphatidylinositol (, , )-trisphosphate. This figure was created in Biorender.
